Analysis of human metabolism by reducing the complexity of the genome-scale models using redHUMAN
Analysis of human metabolism by reducing the complexity of the genome-scale models using redHUMAN. Maria Masid, et al. Nat Commun. 2020;11:2821. PMC7272419, F3

a Extracellular medium composition defined in the models. b Graph of the subnetwork from Recon 2 for the uptake of l-histidine and the medium components required for its metabolism. Green represents the metabolites from the subnetwork, and orange represents the metabolites of the core network where the subnetwork is connected. In blue, the medium metabolite under study (l-histidine) and in pink, the extracellular metabolites co-utilized to metabolize l-histidine. The pathway starts with the transport of l-histidine from the extracellular space to the cytosol, where it is sequentially transformed into urocanate (urcan_c), 4-imidazolone-5-propanoate (4izp_c), N-formimidoyl-l-glutamate (forglu_c), l-glutamate (glu_L_c), 5-formiminotetrahydrofolate (5forthf_c), 5-10-methenyltetrahydrofolate (methf_c), and 10-formyltetrahydrofolate (10thf_c). 4-Aminobutanoate (4abut_c) is converted to l-glutamate through a reaction from the subsystem glutamate metabolism, and finally, l-glutamate is connected to the TCA cycle.
